ent-Cassa-12,15-dien-2beta-ol
KEGG compound C21827

## Properties
* Formula: C20H32O
* Exact mass: 288.2453
* Mol weight: 288.47

## Reactions
* ent-Cassa-12,15-diene + [Reduced NADPH---hemoprotein reductase] + Oxygen <=> ent-Cassa-12,15-dien-2beta-ol + [Oxidized NADPH---hemoprotein reductase] + H2O (R11982, EC 1.14.14.69)
* ent-Cassa-12,15-dien-2beta-ol + [Reduced NADPH---hemoprotein reductase] + Oxygen <=> ent-Cassa-12,15-dien-2-one + [Oxidized NADPH---hemoprotein reductase] + 2 H2O (R11983, EC 1.14.14.69)
* ent-Cassa-12,15-dien-2beta-ol + [Reduced NADPH---hemoprotein reductase] + Oxygen <=> ent-Cassa-12,15-diene-2beta,3beta-diol + [Oxidized NADPH---hemoprotein reductase] + H2O (R11985, EC 1.14.14.69)
